ACP3 (acid phosphatase, prostate)
Signalling relations curated in SPIKE. Organism: Homo sapiens.

Upstream: AR activates (+) ACP3 by transcription regulation [Schulz 1985, PMID 3878148]